Regulon: FapR regulon
Species: Geobacillus kaustophilus HTA426
Database: RegPrecise 3
Biological process: Fatty acid biosynthesis
Effector: Malonyl-CoA
Regulator family: FapR
Regulator locus tag: GK1187
Regulog: FapR - Bacillales
Regulator type: Transcription factor
Regulation mode: repressor
Size: 8 genes in 3 operons
Method: comparative genomics reconstruction; positions are relative to the first gene's start codon

Regulated operons:
- fabHA-fabF. Site: AAATTAGTACCAAGTA at -113 (score 4.9). Genes: fabHA (GK0804): 3-oxoacyl-[acyl-carrier-protein] synthase, KASIII (EC 2.3.1.41); fabF (GK0805): 3-oxoacyl-[acyl-carrier-protein] synthase, KASII (EC 2.3.1.41).
- fapR-plsX-fabD-fabG-acpA. Site: CTTTTAGTACCTAGTC at -42 (score 4.5). Genes: fapR (GK1187): Transcriptional regulator of fatty acid biosynthesis; plsX (GK1188): Fatty acid/phospholipid synthesis protein; fabD (GK1189): Malonyl CoA-acyl carrier protein transacylase (EC 2.3.1.39); fabG (GK1190): 3-oxoacyl-[acyl-carrier protein] reductase (EC 1.1.1.100); acpA (GK1191): Acyl carrier protein.
- fabI. Site: CACCTGGTGCTAAGAA at -42 (score 4). Genes: fabI (GK0834): Enoyl-[acyl-carrier-protein] reductase [NADH] (EC 1.3.1.9).
